Organism: Pseudomonas aeruginosa PAO1
Location: Unknown
Specific function: N-acetyltransferase activity

Gene Ontology:
Function: N-acetyltransferase activity

Protein: hypothetical protein (PA0711)